Organism: Homo sapiens
Category: Drug Action

Compounds and other labels in the diagram
Rescinnamine

Pathway: Rescinnamine Drug Metabolism Action Pathway (PW145267)